EC 2.7.1.M29 (BRENDA)
BRENDA pathways: NAD metabolism
KEGG pathways: Nicotinate and nicotinamide metabolism
MetaCyc pathways: NAD phosphorylation and dephosphorylation; NAD phosphorylation and transhydrogenation; NAD(P)/NADPH interconversion; NADP biosynthesis; cytosolic NADPH production (yeast); mitochondrial NADPH production (yeast)